A KEGG ortholog group

Functional classification
* KEGG Orthology (KO) > Brite Hierarchies > Protein families: genetic information processing > Transcription factors
* KEGG Orthology (KO) > Brite Hierarchies > Protein families: genetic information processing > Chromosome and associated proteins
* Enzymes > 1. Oxidoreductases > 1.14  Acting on paired donors, with incorporation or reduction of molecular oxygen > 1.14.11  With 2-oxoglutarate as one donor, and incorporation of one atom of oxygen into each donor > 1.14.11.69  [histone H3]-trimethyl-L-lysine36 demethylase
* Transcription factors > Eukaryotic type > Zinc finger > Cys2His2 metabolic regulators in fungi
* Chromosome and associated proteins > Eukaryotic type > Histone modification proteins > Histone demethylases

This ortholog is DNA damage-responsive transcriptional repressor / [histone H3]-trimethyl-L-lysine36 demethylase.
KEGG ortholog K19799
Symbol: RPH1
EC: 1.14.11.69

Genes in model organisms
* Saccharomyces cerevisiae (budding yeast): RPH1

Cross-references
* COG: COG5048
* GO: 0051864

References
* Jang YK et al. RPH1 and GIS1 are damage-responsive repressors of PHR1. Mol Cell Biol 19:7630-8 (1999) doi:10.1128/MCB.19.11.7630
* Kim EM et al. Phosphorylation of Rph1, a damage-responsive repressor of PHR1 in Saccharomyces cerevisiae, is dependent upon Rad53 kinase. Nucleic Acids Res 30:643-8 (2002) doi:10.1093/nar/30.3.643
* Kim T and Buratowski S. Two Saccharomyces cerevisiae JmjC domain proteins demethylate histone H3 Lys36 in transcribed regions to promote elongation. J Biol Chem 282:20827-35 (2007) doi:10.1074/jbc.M703034200
